Organisms with evidence: not recorded in this copy
Source: MetaCyc
The source copy stores no step order; order and directions below are inferred from shared metabolites.

Steps:
1. ATP + microcin C precursor peptide (MccA) + H+ => diphosphate + microcin C intermediate 1
   enzyme: MccB protein, gene not recorded
2. microcin C intermediate 1 => microcin C intermediate 2 + AMP + H+
   enzyme: MccB protein, gene not recorded
3. ATP + microcin C intermediate 2 => microcin C intermediate 3 + diphosphate
   enzyme: MccB protein, gene not recorded
4. microcin C intermediate 3 + H2O => microcin C intermediate 4 + H+
   enzyme: MccB protein, gene not recorded
5. S-adenosyl-L-methionine + microcin C intermediate 4 => microcin C intermediate 5 + S-methyl-5'-thioadenosine
   enzyme: 3-amino-3-carboxypropyltransferase, gene not recorded
6. microcin C intermediate 5 + H+ => microcin C + CO2 (EC 4.1.1.-)
   enzyme: premicrocin C decarboxylase, gene not recorded
7. microcin C => microcin C [out]
   enzyme: microcin C7 efflux, gene not recorded

This is the pathway microcin C biosynthesis

Identifier: PWY-8387
Synonyms: microcin C51 biosynthesis; microcin C7 biosynthesis
Pathway class: Antibiotic Biosynthesis
Expected taxonomic range: Escherichia coli
